Equation: a primary alcohol + O2 = an aldehyde + H2O2
Left side:
- a primary alcohol [primary alcohol]: CHEBI:15734; formula CH3OR, charge 0; SMILES *CO
- O2 [dioxygen]: CHEBI:15379; formula O2, charge 0; SMILES O=O
Right side:
- an aldehyde [aldehyde]: CHEBI:17478; formula CHOR, charge 0; SMILES *C=O
- H2O2 [hydrogen peroxide]: CHEBI:16240; formula H2O2, charge 0; SMILES OO
Reaction SMILES (left to right): *C([H])([H])O.O=O>>*C([H])=O.[H]OO[H]
Status: approved, chemically balanced.
Specific form of: a primary alcohol + A = an aldehyde + AH2 (RHEA:14685)
General form of 7 reaction(s):
- an aromatic primary alcohol + O2 = an aromatic aldehyde + H2O2 (RHEA:17541)
- a long-chain primary fatty alcohol + O2 = a long-chain fatty aldehyde + H2O2 (RHEA:22756)
- glycolate + O2 = glyoxylate + H2O2 (RHEA:25311)
- prosolanapyrone II + O2 = prosolanapyrone III + H2O2 (RHEA:31679)
- 5-hydroxymethylfurfural + O2 = 2,5-diformylfuran + H2O2 (RHEA:43504)
- octan-1-ol + O2 = octanal + H2O2 (RHEA:69492)
- decan-1-ol + O2 = decanal + H2O2 (RHEA:69496)

Enzymes curated in Swiss-Prot (6 proteins, 4 organisms):
- Candida boidinii (Yeast): AOD1 (Q00922)
- Komagataella phaffii (strain ATCC 76273 / CBS 7435 / CECT 11047 / NRRL Y-11430 / Wegner 21-1) (Yeast) (Pichia pastoris): AOX1 (F2QY27); AOX2 (F2R038)
- Komagataella phaffii (strain GS115 / ATCC 20864) (Yeast) (Pichia pastoris): AOX2 (C4R702); AOX1 (P04842)
- Pichia angusta (Yeast) (Hansenula polymorpha): MOX (P04841)

Literature: PMID:26680532, PMID:9142745, PMID:5636370

Enzyme classification: EC 1.1.3.13, alcohol oxidase
Gene Ontology function: GO:0047639 alcohol oxidase activity
Cross-references: MetaCyc ALCOHOL-OXIDASE-RXN; KEGG R00637
Rhea entry RHEA:19829.
